Reaction: Na(+) [side 1] + L-glutamine [side 2] + L-tryptophan [side 1] = Na(+) [side 2] + L-glutamine [side 1] + L-tryptophan [side 2]
Mass and charge balanced. Transport between compartments.

The same reaction in each source database:
- BiGG: Sodium [cytosol] + L-Tryptophan [cytosol] + L-Glutamine [extracellular] = L-Glutamine [cytosol] + Sodium [extracellular] + L-Tryptophan [extracellular]
- VMH: Sodium [extracellular] + L-glutamine [cytosol] + L-tryptophan [extracellular] => Sodium [cytosol] + L-glutamine [extracellular] + L-tryptophan [cytosol]

Names: Y+LAT2 Utilized transport

Source identifiers: BiGG r1749, VMH r1749
MetaNetX MNXR105676
